Methylmalonate (cpd01468) in ModelSEED biochemistry

formula C4H4O4, charge -2, mass 116.0; SMILES CC(C(=O)[O-])C(=O)[O-]; InChIKey ZIYVHBGGAOATLY-UHFFFAOYSA-L

Synonyms: Methylmalonic acid; methylmalonate dianion; methylpropanedioate

KEGG C02170; MetaCyc CPD-546; ChEBI 17453; BiGG mm

Formed in:
- H2O + D-methylmalonyl-CoA => CoA + H+ + Methylmalonate (rxn01995, EC 3.1.2.17)
- H2O + L-methylmalonyl-CoA => CoA + H+ + Methylmalonate (rxn02425)
- H2O + NAD + 3-Oxo-2-methylpropanoate => NADH + 2 H+ + Methylmalonate (rxn02729, EC 1.2.1.3)
- H2O + O2 + 3-Oxo-2-methylpropanoate => 3 H+ + O2- + Methylmalonate (rxn02730, EC 1.2.3.1)
- 3-Oxo-2-methylpropanoate => Methylmalonate (rxn02731)
- H2O + 5-Methylbarbiturate => Urea + Methylmalonate (rxn06512, EC 3.5.2.1)
- H2O + O2 + 3-Oxo-2-methylpropanoate => H2O2 + H+ + Methylmalonate (rxn11475, EC 1.2.3.1)
- 2 H2O + 5-Methylbarbiturate => 2 H+ + Urea + Methylmalonate (rxn11578, EC 3.5.2.1)
- H2O + O2 + H+ + (S)-Methylmalonate semialdehyde => 2 H2O2 + Methylmalonate (rxn31442)
- Methylmalonate [inside] <=> Methylmalonate [outside] (rxn32445)
- H2O + NAD + (S)-Methylmalonate semialdehyde => NADH + 2 H+ + Methylmalonate (rxn35536)
- H2O + O2 + (S)-Methylmalonate semialdehyde => H2O2 + H+ + Methylmalonate (rxn39430)
- (S)-Methylmalonate semialdehyde => Methylmalonate (rxn39431)
Consumed in:
- ATP + CoA + Methylmalonate <=> PPi + AMP + L-methylmalonyl-CoA (rxn39397)